DNAJC6: innate immunity interactions
Curated in InnateDB. Organism: Homo sapiens.

STAT5A interacts with DNAJC6 (physical association; DNAJC6 dna). chromatin immunoprecipitation array, CD4-positive, alpha-beta T cell, peripheral blood, PMID 24497979